iNJ661: Fatty Acid Metabolism
Organism: Mycobacterium tuberculosis H37Rv
90 reactions and 53 genes.

1. TAS
   D Arabinose + 3 Decaprenylphosphoryl-beta-D-arabinofuranose → 3 (E,E,E,E,E,E,E,Z,Z) decaprenyl phosphate + Tetra-arabinofuranoside  (cytosol)

2. PLCD
   H2O + Phosphatidyl 1D myo inositol → 1,2-Diacyl-sn-glycerol (dihexadecanoyl, n-C16:0) + H+ + 1D-myo-Inositol 1-phosphate  (cytosol)
   Genes: Rv1755c

3. Diacylglycerol kinase (n-C16:0) (DAGK160), EC 2.7.1.107
   1,2-Diacyl-sn-glycerol (dihexadecanoyl, n-C16:0) + ATP → ADP + H+ + 1,2-dihexadecanoyl-sn-glycerol 3-phosphate  (cytosol)
   Genes: Rv0499

4. Phosphatidate phosphatase (n-C16:0) (PAPA160), EC 3.1.3.4
   H2O + 1,2-dihexadecanoyl-sn-glycerol 3-phosphate → 1,2-Diacyl-sn-glycerol (dihexadecanoyl, n-C16:0) + Phosphate  (cytosol)
   Genes: Rv1755c

5. CDP-diacylglycerol synthetase (n-C16:0) (DASYN160), EC 2.7.7.41
   CTP + H+ + 1,2-dihexadecanoyl-sn-glycerol 3-phosphate → CDP-1,2-dihexadecanoylglycerol + Diphosphate  (cytosol)
   Genes: cdsA

6. Phosphatidylserine syntase (n-C16:0) (PSSA160), EC 2.7.8.8
   CDP-1,2-dihexadecanoylglycerol + L-Serine → CMP + H+ + Phosphatidylserine (dihexadecanoyl, n-C16:0)  (cytosol)
   Genes: pssA

7. Phosphatidylserine decarboxylase (n-C16:0) (PSD160), EC 4.1.1.65
   H+ + Phosphatidylserine (dihexadecanoyl, n-C16:0) → CO2 + Phosphatidylethanolamine (dihexadecanoyl, n-C16:0)  (cytosol)
   Genes: psd

8. PLIPA1E160, EC 3.1.1.32
   H2O + Phosphatidylethanolamine (dihexadecanoyl, n-C16:0) → 2-Acyl-sn-glycero-3-phosphoethanolamine (n-C16:0) + H+ + Hexadecanoate (n-C16:0)  (cytosol)

9. Lysophospholipase L2 (2-acylglycerophosphoethanolamine, n-C16:0) (LPLIPAL2E160), EC 3.1.1.5
   2-Acyl-sn-glycero-3-phosphoethanolamine (n-C16:0) + H2O → Sn-Glycero-3-phosphoethanolamine + H+ + Hexadecanoate (n-C16:0)  (cytosol)
   Genes: Rv0183

10. Glycerophosphodiester phosphodiesterase (Glycerophosphoethanolamine) (GPDDA2), EC 3.1.4.46, 3.1.4.2
   Sn-Glycero-3-phosphoethanolamine + H2O → Ethanolamine + Glycerol 3-phosphate + H+  (cytosol)
   Genes: glpQ2 or glpQ1

11. Phosphatidylglycerol synthase (n-C16:0) (PGSA160), EC 2.7.8.5
   CDP-1,2-dihexadecanoylglycerol + Glycerol 3-phosphate → CMP + H+ + Phosphatidylglycerophosphate (dihexadecanoyl, n-C16:0)  (cytosol)
   Genes: pgsA2 or pgsA3

12. G3PAT190
   Glycerol 3-phosphate + 10methyl stearyoyl-ACP → 1-Acyl-sn-glycerol 3-phosphate (branched C19:0) + Acyl carrier protein  (cytosol)
   Genes: plsB1

13. AGPAT190
   1-Acyl-sn-glycerol 3-phosphate (branched C19:0) + 10methyl stearyoyl-ACP → Acyl carrier protein + 1,2-sn-glycerol 3-phosphate  (cytosol)
   Genes: plsC or Rv2182c

14. PHDCATA
   Acyl carrier protein + Phenol palmitic coenzyme A ⇌ Coenzyme A + Phenol palmitic acid ACP  (cytosol)

15. Malonyl-CoA-ACP transacylase (MCOATA), EC 2.3.1.85, 2.3.1.86, 2.3.1.0, 2.3.1.39, 2.3.1.-
   Acyl carrier protein + Malonyl CoA ⇌ Coenzyme A + Malonyl-[acyl-carrier protein]  (cytosol)
   Genes: fabD or fabD2

16. MYCSacp58
   47 H+ + Hexacosanoate n C260 + 16 Malonyl-[acyl-carrier protein] + 30 Nicotinamide adenine dinucleotide phosphate - reduced → 15 Acyl carrier protein + 16 CO2 + 17 H2O + Keto meroacid ACP + 30 Nicotinamide adenine dinucleotide phosphate  (cytosol)
   Genes: (kasA and fabG1 and kasB) or (kasA and kasB and fcoT)

17. Acyl-[acyl-carrier-protein] synthetase  (n-C16:0) (AACPS3), EC 6.2.1.20
   Acyl carrier protein + ATP + Hexadecanoate (n-C16:0) → AMP + Palmitoyl-ACP (n-C16:0ACP) + Diphosphate  (cytosol)

18. Glycerol-3-phosphate acyltransferase (C16:0) (G3PAT160), EC 2.3.1.15
   Glycerol 3-phosphate + Palmitoyl-ACP (n-C16:0ACP) → 1-hexadecanoyl-sn-glycerol 3-phosphate + Acyl carrier protein  (cytosol)
   Genes: plsB1

19. AGPAT160190
   1-hexadecanoyl-sn-glycerol 3-phosphate + 10methyl stearyoyl-ACP → Acyl carrier protein + 1,2-sn-glycerol 3-phosphate  (cytosol)
   Genes: Rv2182c or plsC

20. AACPS10
   Acyl carrier protein + ATP + 10-methylstearic acid → AMP + 10methyl stearyoyl-ACP + Diphosphate  (cytosol)
   Genes: Rv3815c

21. 1-hexadecanoyl-sn-glycerol 3-phosphate O-acyltransferase (n-C16:0) (AGPAT160), EC 2.3.1.51
   1-hexadecanoyl-sn-glycerol 3-phosphate + Palmitoyl-ACP (n-C16:0ACP) → Acyl carrier protein + 1,2-dihexadecanoyl-sn-glycerol 3-phosphate  (cytosol)
   Genes: Rv2182c or plsC

22. MYC1CYC3
   S-Adenosyl-L-methionine + Keto meroacid ACP → S-Adenosyl-L-homocysteine + H+ + Cyclopropanated keto-meroacid ACP (1 cyclopropane ring)  (cytosol)
   Genes: pcaA

23. MYC2CYC3
   S-Adenosyl-L-methionine + Cyclopropanated keto-meroacid ACP (1 cyclopropane ring) → S-Adenosyl-L-homocysteine + H+ + Cyclopropanated keto-meroacid ACP (2 cyclopropane rings)  (cytosol)
   Genes: mmaA2

24. FAMPL3
   AMP + H+ + Cyclopropanated keto-meroacid ACP (2 cyclopropane rings) → Acyl carrier protein + Cyclopropanated keto-meroacid AMP (2 cyclopropane rings)  (cytosol)
   Genes: fadD32

25. MYCON3
   Carboxy hexacosanoyl-CoA + 2 H2O + Cyclopropanated keto-meroacid AMP (2 cyclopropane rings) → AMP + CO2 + Coenzyme A + 2 H+ + Keto mycolate (2 cyclopropanated rings)  (cytosol)
   Genes: pks13

26. MYCFLUX3
   Keto mycolate (2 cyclopropanated rings) → Mycolate compounds (all)  (cytosol)

27. MYC1M2
   S-Adenosyl-L-methionine + H2O + Keto meroacid ACP → S-Adenosyl-L-homocysteine + H+ + Methyl hydroxy keto meroacid ACP (1 cyclopropane ring)  (cytosol)
   Genes: mmaA1 or mmaA2 or cmaA2 or mmaA4

28. Mycolic Acid Cyclopropanation (MYC1CYC5)
   S-Adenosyl-L-methionine + Methyl hydroxy keto meroacid ACP (1 cyclopropane ring) → S-Adenosyl-L-homocysteine + H+ + Cyclopropanated methyl hydroxy keto meroacid ACP (1 cyclopropane ring)  (cytosol)
   Genes: mmaA2 or cmaA2

29. Fatty Acid Ligase AMP (mycolic acid) (FAMPL5)
   AMP + H+ + Cyclopropanated methyl hydroxy keto meroacid ACP (1 cyclopropane ring) → Acyl carrier protein + Cyclopropanated methyl hydroxy keto meroacid AMP (1 cyclopropane ring)  (cytosol)
   Genes: fadD32

30. Mycolic Acid Condensation (MYCON5)
   Carboxy hexacosanoyl-CoA + 2 H2O + Cyclopropanated methyl hydroxy keto meroacid AMP (1 cyclopropane ring) → AMP + CO2 + Coenzyme A + 2 H+ + Keto mycolate (1 cyclopropanated rings)  (cytosol)
   Genes: pks13

31. MYCFLUX5
   Keto mycolate (1 cyclopropanated rings) → Mycolate compounds (all)  (cytosol)

32. MYCSacp56
   42 H+ + Hexacosanoate n C260 + 15 Malonyl-[acyl-carrier protein] + 30 Nicotinamide adenine dinucleotide phosphate - reduced → 14 Acyl carrier protein + 15 CO2 + 16 H2O + Methoxy meroacid ACP + 30 Nicotinamide adenine dinucleotide phosphate  (cytosol)
   Genes: (kasA and fabG1 and kasB) or (kasA and kasB and fcoT)

33. MYC1CYC2
   S-Adenosyl-L-methionine + Methoxy meroacid ACP → S-Adenosyl-L-homocysteine + H+ + Cyclopropanated methoxy-meroacid ACP (1 cyclopropane ring)  (cytosol)
   Genes: pcaA

34. MYC2CYC2
   S-Adenosyl-L-methionine + Cyclopropanated methoxy-meroacid ACP (1 cyclopropane ring) → S-Adenosyl-L-homocysteine + H+ + Cyclopropanated methoxy-meroacid ACP (2 cyclopropane rings)  (cytosol)
   Genes: mmaA2

35. FAMPL2
   AMP + H+ + Cyclopropanated methoxy-meroacid ACP (2 cyclopropane rings) → Acyl carrier protein + Cyclopropanated methoxy-meroacid AMP (2 cyclopropane rings)  (cytosol)
   Genes: fadD32

36. MYCON2
   Carboxy hexacosanoyl-CoA + 2 H2O + Cyclopropanated methoxy-meroacid AMP (2 cyclopropane rings) → AMP + CO2 + Coenzyme A + 2 H+ + Methoxy mycolate (2 cyclopropanated rings)  (cytosol)
   Genes: pks13

37. MYCFLUX2
   Methoxy mycolate (2 cyclopropanated rings) → Mycolate compounds (all)  (cytosol)

38. MYC1M1
   S-Adenosyl-L-methionine + H2O + Methoxy meroacid ACP → S-Adenosyl-L-homocysteine + H+ + Methyl hydroxy methoxy meroacid ACP  (cytosol)
   Genes: cmaA2 or mmaA2 or mmaA1 or mmaA4

39. MYC1CYC4
   S-Adenosyl-L-methionine + Methyl hydroxy methoxy meroacid ACP → S-Adenosyl-L-homocysteine + H+ + Cyclopropanated methyl hydroxy methoxy meroacid ACP (1 cyclopropane ring)  (cytosol)
   Genes: cmaA2 or mmaA2

40. FAMPL4
   AMP + H+ + Cyclopropanated methyl hydroxy methoxy meroacid ACP (1 cyclopropane ring) → Acyl carrier protein + Cyclopropanated methyl hydroxy methoxy meroacid AMP (1 cyclopropane ring)  (cytosol)
   Genes: fadD32

41. MYCON4
   Carboxy hexacosanoyl-CoA + 2 H2O + Cyclopropanated methyl hydroxy methoxy meroacid AMP (1 cyclopropane ring) → AMP + CO2 + Coenzyme A + 2 H+ + Methoxy mycolate (1 cyclopropanated ring)  (cytosol)
   Genes: pks13

42. MYCFLUX4
   Methoxy mycolate (1 cyclopropanated ring) → Mycolate compounds (all)  (cytosol)

43. MYCSacp50
   33 H+ + Hexacosanoate n C260 + 12 Malonyl-[acyl-carrier protein] + 24 Nicotinamide adenine dinucleotide phosphate - reduced → 11 Acyl carrier protein + 12 CO2 + 13 H2O + Alpha meroacid ACP + 24 Nicotinamide adenine dinucleotide phosphate  (cytosol)
   Genes: (kasA and fabG1 and kasB) or (kasA and kasB and fcoT)

44. MYC1CYC1
   S-Adenosyl-L-methionine + Alpha meroacid ACP → S-Adenosyl-L-homocysteine + H+ + Cyclopropanated alpha meroacid ACP (1 cyclopropane ring)  (cytosol)
   Genes: pcaA

45. MYC2CYC1
   S-Adenosyl-L-methionine + Cyclopropanated alpha meroacid ACP (1 cyclopropane ring) → S-Adenosyl-L-homocysteine + H+ + Cyclopropanated alpha meroacid ACP (2 cyclopropane rings)  (cytosol)
   Genes: mmaA2

46. Fatty Acid Ligase AMP (mycolic acid) (FAMPL1)
   AMP + H+ + Cyclopropanated alpha meroacid ACP (2 cyclopropane rings) → Acyl carrier protein + Cyclopropanated alpha meroacid AMP (2 cyclopropane rings)  (cytosol)
   Genes: fadD32

47. Mycolic Acid Condensation (MYCON1)
   Carboxy hexacosanoyl-CoA + 2 H2O + Cyclopropanated alpha meroacid AMP (2 cyclopropane rings) → AMP + CO2 + Coenzyme A + 2 H+ + Mycolate (2 cyclopropanated rings)  (cytosol)
   Genes: pks13

48. MYCFLUX1
   Mycolate (2 cyclopropanated rings) → Mycolate compounds (all)  (cytosol)

49. Fatty acid oxidation (n-C16:0) (FAO2)
   ATP + 8 Coenzyme A + 7 Flavin adenine dinucleotide oxidized + 7 H2O + Hexadecanoate (n-C16:0) + 7 Nicotinamide adenine dinucleotide → 8 Acetyl-CoA + AMP + 7 Flavin adenine dinucleotide reduced + 7 H+ + 7 Nicotinamide adenine dinucleotide - reduced + Diphosphate  (cytosol)
   Genes: fadA4 and fadB2 and fadB and Rv0859

50. Fatty acid synthase  n C80   lumped reaction (FAS80_L), EC 2.3.1.85
   Acetyl-CoA + 8 H+ + 3 Malonyl CoA + 6 Nicotinamide adenine dinucleotide phosphate - reduced → 3 CO2 + 4 Coenzyme A + 2 H2O + 6 Nicotinamide adenine dinucleotide phosphate + Octanoate (n-C8:0)  (cytosol)
   Genes: fabG2 and pks15 and inhA and fas

51. Fatty-acid--CoA ligase (octanoate) (FACOAL80), EC 6.2.1.3
   ATP + Coenzyme A + Octanoate (n-C8:0) ⇌ AMP + Octanoyl-CoA (n-C8:0CoA) + Diphosphate  (cytosol)
   Genes: fadD23 or fadD24 or fadD9 or fadD21

52. Fatty acid synthase  n C100 (FAS100), EC 2.3.1.85
   3 H+ + Malonyl CoA + 2 Nicotinamide adenine dinucleotide phosphate - reduced + Octanoate (n-C8:0) → CO2 + Coenzyme A + Decanoate (n-C10:0) + H2O + 2 Nicotinamide adenine dinucleotide phosphate  (cytosol)
   Genes: fabG2 and pks15 and inhA and fas

53. Fatty acid synthase  n C120 (FAS120), EC 2.3.1.85
   Decanoate (n-C10:0) + 3 H+ + Malonyl CoA + 2 Nicotinamide adenine dinucleotide phosphate - reduced → CO2 + Coenzyme A + Dodecanoate (n-C12:0) + H2O + 2 Nicotinamide adenine dinucleotide phosphate  (cytosol)
   Genes: fabG2 and pks15 and inhA and fas

54. Fatty acid synthase  n C140 (FAS140), EC 2.3.1.85
   Dodecanoate (n-C12:0) + 3 H+ + Malonyl CoA + 2 Nicotinamide adenine dinucleotide phosphate - reduced → CO2 + Coenzyme A + H2O + 2 Nicotinamide adenine dinucleotide phosphate + Tetradecanoate (n-C14:0)  (cytosol)
   Genes: fabH or (fabG2 and pks15 and inhA and fas)

55. Fatty acid oxidation (tetradecanoate) (FAO1)
   ATP + 7 Coenzyme A + 6 Flavin adenine dinucleotide oxidized + 6 H2O + 6 Nicotinamide adenine dinucleotide + Tetradecanoate (n-C14:0) → 7 Acetyl-CoA + AMP + 6 Flavin adenine dinucleotide reduced + 6 H+ + 6 Nicotinamide adenine dinucleotide - reduced + Diphosphate  (cytosol)
   Genes: fadA4 and fadB2 and fadB and Rv0859

56. Fatty acid  CoA ligase  tetradecanoate (FACOAL140)
   ATP + Coenzyme A + Tetradecanoate (n-C14:0) ⇌ AMP + Diphosphate + Tetradecanoyl-CoA (n-C14:0CoA)  (cytosol)
   Genes: fadD23 or fadD24

57. Fatty-acid-CoA thioesterase (tetradecanoate) (FACOAE140), EC 3.1.2.2
   H2O + Tetradecanoyl-CoA (n-C14:0CoA) → Coenzyme A + H+ + Tetradecanoate (n-C14:0)  (cytosol)
   Genes: tesB1

58. Fatty acid synthase  n C161 (FAS161)
   4 H+ + Malonyl CoA + 3 Nicotinamide adenine dinucleotide phosphate - reduced + O2 + Tetradecanoate (n-C14:0) → CO2 + Coenzyme A + 3 H2O + Hexadecenoate (n-C16:1) + 3 Nicotinamide adenine dinucleotide phosphate  (cytosol)
   Genes: fabG2 and pks15 and inhA and fas

59. FAO11
   ATP + 8 Coenzyme A + 6 Flavin adenine dinucleotide oxidized + 7 H2O + Hexadecenoate (n-C16:1) + 7 Nicotinamide adenine dinucleotide → 8 Acetyl-CoA + AMP + 6 Flavin adenine dinucleotide reduced + 7 H+ + 7 Nicotinamide adenine dinucleotide - reduced + Diphosphate  (cytosol)
   Genes: fadA4 and fadB2 and fadB and Rv0859

60. Fatty acid  CoA ligase  hexadecenoate (FACOAL161)
   ATP + Coenzyme A + Hexadecenoate (n-C16:1) ⇌ AMP + Hexadecenoyl-CoA (n-C16:1CoA) + Diphosphate  (cytosol)
   Genes: fadD23 or fadD24

61. Fatty acid synthase  n C160 (FAS160), EC 2.3.1.85
   3 H+ + Malonyl CoA + 2 Nicotinamide adenine dinucleotide phosphate - reduced + Tetradecanoate (n-C14:0) → CO2 + Coenzyme A + H2O + Hexadecanoate (n-C16:0) + 2 Nicotinamide adenine dinucleotide phosphate  (cytosol)
   Genes: fabG2 and pks15 and inhA and fas

62. Fatty acid  CoA ligase  hexadecanoate (FACOAL160), EC 6.2.1.3
   ATP + Coenzyme A + Hexadecanoate (n-C16:0) ⇌ AMP + Palmitoyl-CoA (n-C16:0CoA) + Diphosphate  (cytosol)
   Genes: fadD9 or fadD23 or fadD21 or fadD24

63. Palmitoyl CoA desaturase  n C160CoA   n C161CoA (DESAT16), EC 1.14.19.1
   H+ + Nicotinamide adenine dinucleotide phosphate - reduced + O2 + Palmitoyl-CoA (n-C16:0CoA) → 2 H2O + Hexadecenoyl-CoA (n-C16:1CoA) + Nicotinamide adenine dinucleotide phosphate  (cytosol)
   Genes: desA3

64. Fatty-acid-CoA thioesterase (hexadecanoate) (FACOAE160), EC 3.1.2.22, 3.1.2.2
   H2O + Palmitoyl-CoA (n-C16:0CoA) → Coenzyme A + H+ + Hexadecanoate (n-C16:0)  (cytosol)
   Genes: tesB1

65. Fatty acid synthase  n C181 (FAS181)
   4 H+ + Hexadecanoate (n-C16:0) + Malonyl CoA + 3 Nicotinamide adenine dinucleotide phosphate - reduced + O2 → CO2 + Coenzyme A + 3 H2O + 3 Nicotinamide adenine dinucleotide phosphate + Octadecenoate (n-C18:1)  (cytosol)
   Genes: fabG2 and pks15 and inhA and fas

66. FAO10
   ATP + 9 Coenzyme A + 7 Flavin adenine dinucleotide oxidized + 8 H2O + 8 Nicotinamide adenine dinucleotide + Octadecenoate (n-C18:1) → 9 Acetyl-CoA + AMP + 7 Flavin adenine dinucleotide reduced + 8 H+ + 8 Nicotinamide adenine dinucleotide - reduced + Diphosphate  (cytosol)
   Genes: fadA4 and fadB2 and fadB and Rv0859

67. Fatty acid  CoA ligase  octadecenoate (FACOAL181)
   ATP + Coenzyme A + Octadecenoate (n-C18:1) ⇌ AMP + Octadecenoyl-CoA (n-C18:1CoA) + Diphosphate  (cytosol)
   Genes: tesB1 or fadD24 or fadD23

68. Fatty acid synthase  n C180 (FAS180), EC 2.3.1.85
   3 H+ + Hexadecanoate (n-C16:0) + Malonyl CoA + 2 Nicotinamide adenine dinucleotide phosphate - reduced → CO2 + Coenzyme A + H2O + 2 Nicotinamide adenine dinucleotide phosphate + Octadecanoate (n-C18:0)  (cytosol)
   Genes: fabG2 and pks15 and inhA and fas

69. Fatty acid oxidation (octadecanoate) (FAO3)
   ATP + 9 Coenzyme A + 8 Flavin adenine dinucleotide oxidized + 8 H2O + 8 Nicotinamide adenine dinucleotide + Octadecanoate (n-C18:0) → 9 Acetyl-CoA + AMP + 8 Flavin adenine dinucleotide reduced + 8 H+ + 8 Nicotinamide adenine dinucleotide - reduced + Diphosphate  (cytosol)
   Genes: fadA4 and fadB2 and fadB and Rv0859

70. Fatty acid  CoA ligase  octadecanoate (FACOAL180), EC 6.2.1.3
   ATP + Coenzyme A + Octadecanoate (n-C18:0) ⇌ AMP + Diphosphate + Stearoyl-CoA (n-C18:0CoA)  (cytosol)
   Genes: fadD23 or fadD24

71. Stearoyl CoA desaturase  n C180CoA   n C181CoA (DESAT18), EC 1.14.19.1
   H+ + Nicotinamide adenine dinucleotide phosphate - reduced + O2 + Stearoyl-CoA (n-C18:0CoA) → 2 H2O + Nicotinamide adenine dinucleotide phosphate + Octadecenoyl-CoA (n-C18:1CoA)  (cytosol)
   Genes: desA2 or desA1

72. Fatty-acid-CoA thioesterase (octadecanoate) (FACOAE180), EC 3.1.2.2
   H2O + Stearoyl-CoA (n-C18:0CoA) → Coenzyme A + H+ + Octadecanoate (n-C18:0)  (cytosol)
   Genes: tesB1

73. Fatty acid synthase  n C240   lumped reaction (FAS240_L)
   9 H+ + 3 Malonyl CoA + 6 Nicotinamide adenine dinucleotide phosphate - reduced + Octadecanoate (n-C18:0) → 3 CO2 + 3 Coenzyme A + 3 H2O + 6 Nicotinamide adenine dinucleotide phosphate + Tetracosanoate n C240  (cytosol)
   Genes: fabG2 and pks15 and inhA and fas

74. Fatty acid synthase  n C260 (FAS260)
   3 H+ + Malonyl CoA + 2 Nicotinamide adenine dinucleotide phosphate - reduced + Tetracosanoate n C240 → CO2 + Coenzyme A + H2O + Hexacosanoate n C260 + 2 Nicotinamide adenine dinucleotide phosphate  (cytosol)
   Genes: fabG2 and pks15 and inhA and fas

75. Palmitoyl Coenzyme A Hydrolase (ACChex)
   Coenzyme A + H+ + Hexacosanoate n C260 → H2O + Hexacosanoyl CoA n C260CoA  (cytosol)
   Genes: accD5

76. ACCC
   CO2 + Hexacosanoyl CoA n C260CoA → Carboxy hexacosanoyl-CoA + H2O  (cytosol)
   Genes: accD5

77. FAS200
   3 H+ + Malonyl CoA + 2 Nicotinamide adenine dinucleotide phosphate - reduced + Octadecanoate (n-C18:0) → Arachidic acid + CO2 + Coenzyme A + H2O + 2 Nicotinamide adenine dinucleotide phosphate  (cytosol)
   Genes: fabG2 and pks15 and inhA and fas

78. 2-acyl-glycerophospho-ethanolamine acyltransferase (n-C18:0) (2AGPEAT180), EC 2.3.1.40
   2-Acyl-sn-glycero-3-phosphoethanolamine (n-C18:0) + ATP + Octadecanoate (n-C18:0) → AMP + Phosphatidylethanolamine (dioctadecanoyl, n-C18:0) + Diphosphate  (cytosol)

79. PLIPA1E180, EC 3.1.1.32
   H2O + Phosphatidylethanolamine (dioctadecanoyl, n-C18:0) → 2-Acyl-sn-glycero-3-phosphoethanolamine (n-C18:0) + H+ + Octadecanoate (n-C18:0)  (cytosol)

80. Lysophospholipase L2 (2-acylglycerophosphoethanolamine, n-C18:0) (LPLIPAL2E180), EC 3.1.1.5
   2-Acyl-sn-glycero-3-phosphoethanolamine (n-C18:0) + H2O → Sn-Glycero-3-phosphoethanolamine + H+ + Octadecanoate (n-C18:0)  (cytosol)
   Genes: Rv0183

81. 2-acyl-glycerophospho-ethanolamine acyltransferase (n-C16:0) (2AGPEAT160), EC 2.3.1.40
   2-Acyl-sn-glycero-3-phosphoethanolamine (n-C16:0) + ATP + Hexadecanoate (n-C16:0) → AMP + Phosphatidylethanolamine (dihexadecanoyl, n-C16:0) + Diphosphate  (cytosol)

82. Myo-inositol 1-phosphatase (MI1PP), EC 3.1.3.25
   H2O + 1D-myo-Inositol 1-phosphate → Myo-Inositol + Phosphate  (cytosol)
   Genes: suhB or impA

83. Phosphatidylserine syntase (n-C18:0) (PSSA180), EC 2.7.8.8
   CDP-1,2-dioctadecanoylglycerol + L-Serine → CMP + H+ + Phosphatidylserine (dioctadecanoyl, n-C18:0)  (cytosol)
   Genes: pssA

84. Phosphatidylserine decarboxylase (n-C18:0) (PSD180), EC 4.1.1.65
   H+ + Phosphatidylserine (dioctadecanoyl, n-C18:0) → CO2 + Phosphatidylethanolamine (dioctadecanoyl, n-C18:0)  (cytosol)
   Genes: psd

85. Methylmalonyl-CoA mutase (MMM2), EC 5.4.99.2
   Succinyl-CoA ⇌ (R)-Methylmalonyl-CoA  (cytosol)
   Genes: mutB and mutA

86. Methylmalonyl-CoA epimerase (MME), EC 5.1.99.1
   (R)-Methylmalonyl-CoA ⇌ (S)-Methylmalonyl-CoA  (cytosol)
   Genes: far

87. Methylmalonyl-CoA decarboxylase (MMCD), EC 4.1.1.9, 4.1.1.41
   H+ + (S)-Methylmalonyl-CoA → CO2 + Propanoyl-CoA  (cytosol)

88. Malonyl-CoA Decarboxylase cytoplasmic (MCD), EC 4.1.1.9
   H+ + Malonyl CoA → Acetyl-CoA + CO2  (cytosol)
   Genes: mbtK

89. HAS
   D Arabinose + 5 Decaprenylphosphoryl-beta-D-arabinofuranose → 5 (E,E,E,E,E,E,E,Z,Z) decaprenyl phosphate + Hexa arabinofuranoside  (cytosol)

90. 3-oxoacid CoA-transferase (Succinyl-CoA: acetoacetate) (OCOAT1), EC 2.8.3.5
   Acetoacetate + Succinyl-CoA ⇌ Acetoacetyl-CoA + Succinate  (cytosol)
   Genes: scoB and scoA